MNXR120494: reaction in the MetaNetX namespace

Reaction: (2S,3S,7R)-2-amino-3-amino-7-hydroxy-8-(2-iminoimidazolidin-4-yl)octanoate (MNXM163960) + a [GdnH polyketide synthase/acyl-carrier protein] (MNXM166763) + H(+) (MNXM1) = (2S,3S,7R)-2-amino-3-amino-7-hydroxy-8-(2-iminoimidazolidin-4-yl)octanoyl-[GdnH polyketide synthase] (MNXM163961) + H2O (WATER)
Mass and charge balanced.
Compounds:
- (2S,3S,7R)-2-amino-3-amino-7-hydroxy-8-(2-iminoimidazolidin-4-yl)octanoate (MNXM163960; metacycM:CPD-18239), C11H24N5O3, charge 1, SMILES N=C1NCC(C[C@H](O)CCC[C@H]([NH3+])[C@H]([NH3+])C(=O)[O-])N1
- a [GdnH polyketide synthase/acyl-carrier protein] (MNXM166763; metacycM:GdnH), C14H25N3O8PS*2, charge -1, SMILES [*]N[C@@H](COP(=O)([O-])OCC(C)(C)[C@@H](O)C(=O)NCCC(=O)NCCS)C([*])=O
- H(+) (MNXM1; mnx:PROTON), H, charge 1, SMILES [H+]
- (2S,3S,7R)-2-amino-3-amino-7-hydroxy-8-(2-iminoimidazolidin-4-yl)octanoyl-[GdnH polyketide synthase] (MNXM163961; metacycM:Loaded-GdnH), C25H48N8O10PS*2, charge 1, SMILES [*]N[C@@H](COP(=O)([O-])OCC(C)(C)[C@@H](O)C(=O)NCCC(=O)NCCSC(=O)[C@@H]([NH3+])[C@@H]([NH3+])CCC[C@@H](O)CC1CNC(=N)N1)C([*])=O
- H2O (WATER; mnx:WATER), H2O, charge 0, SMILES [H]O[H]

The same reaction in each source database:
- MetaCyc RXN-16913: (2S,3S,7R)-2-amino-3-amino-7-hydroxy-8-(2-iminoimidazolidin-4-yl)octanoyl-[GdnH polyketide synthase] + H2O => (2S,3S,7R)-2-amino-3-amino-7-hydroxy-8-(2-iminoimidazolidin-4-yl)octanoate + a [GdnH polyketide synthase/acyl-carrier protein] + H+
